# STB1 regulon

Organism: Saccharomyces cerevisiae S288C
Source: Gene Ontology annotations (SGD)

Activated targets (1):
- SWI6 (S000004172), transcriptional regulator SWI6: target of transcription coactivator activity, physical interaction, PMID 10409718; target of transcription coactivator activity, physical interaction, PMID 12832490; target of transcription coactivator activity, physical interaction, PMID 18794370

Regulator gene: S000005253, Stb1p
